Left side:
- glycerol: CHEBI:17754; formula C3H8O3, charge 0; SMILES OCC(O)CO
- a 1,2-diacyl-sn-glycero-3-phosphocholine [1,2-diacyl-sn-glycero-3-phosphocholine]: CHEBI:57643; formula C10H18NO8PR2, charge 0; SMILES [1*]C(=O)OC[C@H](COP(=O)([O-])OCC[N+](C)(C)C)OC([2*])=O
Right side:
- a 1-acylglycerol [1-monoglyceride]: CHEBI:35759; formula C4H7O4R, charge 0; SMILES *C(=O)OCC(O)CO
- a 1-acyl-sn-glycero-3-phosphocholine [1-O-acyl-sn-glycero-3-phosphocholine]: CHEBI:58168; formula C9H19NO7PR, charge 0; SMILES [1*]C(=O)OC[C@@H](O)COP(=O)([O-])OCC[N+](C)(C)C
Reaction SMILES (left to right): OCC(O)CO.[1*]C(=O)OC[C@]([H])(COP(=O)([O-])OCC[N+](C)(C)C)OC([2*])=O>>*C(=O)OCC(O)CO.[1*]C(=O)OC[C@@H](O)COP(=O)([O-])OCC[N+](C)(C)C
Status: approved, chemically balanced.

These participants make up RHEA:44428: glycerol + a 1,2-diacyl-sn-glycero-3-phosphocholine = a 1-acylglycerol + a 1-acyl-sn-glycero-3-phosphocholine
General form of 1 reaction(s):
- 1-octadecanoyl-2-(9Z,12Z,15Z-octadecatrienoyl)-sn-glycero-3-phosphocholine + glycerol = 1-(9Z,12Z,15Z-octadecatrienoyl)-glycerol + 1-octadecanoyl-sn-glycero-3-phosphocholine (RHEA:41087)
